Dimycocerosate ester biosynthesis in Mycobacterium tuberculosis
Subsystem of Rienksma2014 - Genome-scale constraint-based metabolic model of M.tuberculosis (BioModels MODEL1411110000), a genome-scale metabolic model of Mycobacterium tuberculosis. It holds 79 reactions and 24 genes.

reaction | equation | compartment | EC | gene rule | PMID
R01302 | Chorismate → Pyruvate + 4-Hydroxybenzoate | cytoplasm | - | Rv2949c | -
FADD222 | 2 H+ + 2 NADH + Tetracosanoic acid + 4-Hydroxybenzoate → 2 Water + 2 NAD+ + Phenolpentacosanoic acid | cytoplasm | - | Rv2948c and Rv2946c and Rv2947c | -
FADD262 | ATP + Phenolpentacosanoic acid → Diphosphate + Phenolpentacosanoyl AMP | cytoplasm | - | Rv2930 | -
FADD264 | Acyl-carrier protein + Phenolpentacosanoyl AMP → AMP + Phenolpentacosanoyl ACP | cytoplasm | - | Rv2930 | -
PPSA2 | H+ + NADH + Malonyl-CoA + Phenolpentacosanoyl ACP → Coenzyme A + NAD+ + CO2 + Phenol-D-3-hydroxy-C27-acyl-ACP | cytoplasm | - | Rv2931 | -
PPSB2 | H+ + NADH + Malonyl-CoA + Phenol-D-3-hydroxy-C27-acyl-ACP → Coenzyme A + NAD+ + CO2 + Phenol-3,5-dihydroxy-C29-acyl-ACP | cytoplasm | - | Rv2932 | -
PPSC2 | 2 H+ + 2 NADH + Malonyl-CoA + Phenol-3,5-dihydroxy-C29-acyl-ACP → Water + Coenzyme A + 2 NAD+ + CO2 + Phenol-5,7-dihydroxy-C31-acyl-ACP | cytoplasm | - | Rv2933 | -
PPSD4 | 2 H+ + 2 NADH + (S)-Methylmalonyl-CoA + Phenol-5,7-dihydroxy-C31-acyl-ACP → Water + Coenzyme A + 2 NAD+ + CO2 + Phenol-2-methyl-7,9-dihydroxy-C34-acyl-ACP | cytoplasm | - | Rv2934 and Rv2953 | -
PPSE8 | Malonyl-CoA + Phenol-2-methyl-7,9-dihydroxy-C34-acyl-ACP → Coenzyme A + CO2 + Phenol-4-methyl-3-keto-9,11-dihydroxy-C36-acyl-ACP | cytoplasm | - | Rv2935 | -
TESA8 | Water + Phenol-4-methyl-3-keto-9,11-dihydroxy-C36-acyl-ACP → Acyl-carrier protein + Phenol-4-methyl-3-keto-9,11-dihydroxy-C36-acid | cytoplasm | - | Rv2928 | -
FADD268 | Acyl-carrier protein + tetracosanoyl AMP → AMP + tetracosanoyl-ACP | cytoplasm | - | Rv2930 | -
PPSA4 | H+ + NADH + Malonyl-CoA + tetracosanoyl-ACP → Coenzyme A + NAD+ + CO2 + D-3-hydroxy-C26-acyl-ACP | cytoplasm | - | Rv2931 | -
PPSB4 | H+ + NADH + Malonyl-CoA + D-3-hydroxy-C26-acyl-ACP → Coenzyme A + NAD+ + CO2 + 3,5-dihydroxy-C28-acyl-ACP | cytoplasm | - | Rv2932 | -
PPSC4 | 2 H+ + 2 NADH + Malonyl-CoA + 3,5-dihydroxy-C28-acyl-ACP → Water + Coenzyme A + 2 NAD+ + CO2 + 5,7-dihydroxy-C30-acyl-ACP | cytoplasm | - | Rv2933 | -
PPSD2 | 2 H+ + 2 NADH + (S)-Methylmalonyl-CoA + 5,7-dihydroxy-C30-acyl-ACP → Water + Coenzyme A + 2 NAD+ + CO2 + 2-methyl-7,9-dihydroxy-C33-acyl-ACP | cytoplasm | - | Rv2934 and Rv2953 | -
PPSE2 | (S)-Methylmalonyl-CoA + 2-methyl-7,9-dihydroxy-C33-acyl-ACP → Coenzyme A + CO2 + 2,4-dimethyl-3-keto-9,11-dihydroxy-C36-acyl-ACP | cytoplasm | - | Rv2935 | -
TESA2 | Water + 2,4-dimethyl-3-keto-9,11-dihydroxy-C36-acyl-ACP → Acyl-carrier protein + 2,4-dimethyl-3-keto-9,11-dihydroxy-C36-acid | cytoplasm | - | Rv2928 | -
PTHIO2 | 2,4-dimethyl-3-keto-9,11-dihydroxy-C36-acid → CO2 + phthiodiolone-C35-3-keto | cytoplasm | - | - | -
PTHIO5 | 0.33 phthiodiolone-C33-3-keto + 0.57 phthiodiolone-C35-3-keto + 0.04 phthiodiolone-C32-2-keto + 0.06 phthiodiolone-C34-2-keto → phthiodiolone lumped compound | cytoplasm | - | - | -
PAPA51 | 2 Mycocerosoyl ACP lumped compound + phthiodiolone lumped compound → 2 Acyl-carrier protein + phthiodiolone dimycocerosate DIMB | cytoplasm | - | Rv2939 | -
FADD267 | Acyl-carrier protein + docosanoyl AMP → AMP + docosanoyl-ACP | cytoplasm | - | Rv2930 | -
PPSA3 | H+ + NADH + Malonyl-CoA + docosanoyl-ACP → Coenzyme A + NAD+ + CO2 + D-3-hydroxy-C24-acyl-ACP | cytoplasm | - | Rv2931 | -
PPSB3 | H+ + NADH + Malonyl-CoA + D-3-hydroxy-C24-acyl-ACP → Coenzyme A + NAD+ + CO2 + 3,5-dihydroxy-C26-acyl-ACP | cytoplasm | - | Rv2932 | -
PPSC3 | 2 H+ + 2 NADH + Malonyl-CoA + 3,5-dihydroxy-C26-acyl-ACP → Water + Coenzyme A + 2 NAD+ + CO2 + 5,7-dihydroxy-C28-acyl-ACP | cytoplasm | - | Rv2933 | -
PPSD1 | 2 H+ + 2 NADH + (S)-Methylmalonyl-CoA + 5,7-dihydroxy-C28-acyl-ACP → Water + Coenzyme A + 2 NAD+ + CO2 + 2-methyl-7,9-dihydroxy-C31-acyl-ACP | cytoplasm | - | Rv2934 and Rv2953 | -
PPSE1 | (S)-Methylmalonyl-CoA + 2-methyl-7,9-dihydroxy-C31-acyl-ACP → Coenzyme A + CO2 + 2,4-dimethyl-3-keto-9,11-dihydroxy-C34-acyl-ACP | cytoplasm | - | Rv2935 | -
TESA1 | Water + 2,4-dimethyl-3-keto-9,11-dihydroxy-C34-acyl-ACP → Acyl-carrier protein + 2,4-dimethyl-3-keto-9,11-dihydroxy-C34-acid | cytoplasm | - | Rv2928 | -
PTHIO1 | 2,4-dimethyl-3-keto-9,11-dihydroxy-C34-acid → CO2 + phthiodiolone-C33-3-keto | cytoplasm | - | - | -
FADD263 | Acyl-carrier protein + Phenoltricosanoyl AMP → AMP + Phenoltricosanoyl ACP | cytoplasm | - | Rv2930 | -
PPSA1 | H+ + NADH + Malonyl-CoA + Phenoltricosanoyl ACP → Coenzyme A + NAD+ + CO2 + Phenol-D-3-hydroxy-C25-acyl-ACP | cytoplasm | - | Rv2931 | -
PPSB1 | H+ + NADH + Malonyl-CoA + Phenol-D-3-hydroxy-C25-acyl-ACP → Coenzyme A + NAD+ + CO2 + Phenol-3,5-dihydroxy-C27-acyl-ACP | cytoplasm | - | Rv2932 | -
PPSC1 | 2 H+ + 2 NADH + Malonyl-CoA + Phenol-3,5-dihydroxy-C27-acyl-ACP → Water + Coenzyme A + 2 NAD+ + CO2 + Phenol-5,7-dihydroxy-C29-acyl-ACP | cytoplasm | - | Rv2933 | -
PPSD3 | 2 H+ + 2 NADH + (S)-Methylmalonyl-CoA + Phenol-5,7-dihydroxy-C29-acyl-ACP → Water + Coenzyme A + 2 NAD+ + CO2 + Phenol-2-methyl-7,9-dihydroxy-C32-acyl-ACP | cytoplasm | - | Rv2934 and Rv2953 | -
PPSE7 | Malonyl-CoA + Phenol-2-methyl-7,9-dihydroxy-C32-acyl-ACP → Coenzyme A + CO2 + Phenol-4-methyl-3-keto-9,11-dihydroxy-C34-acyl-ACP | cytoplasm | - | Rv2935 | -
TESA7 | Water + Phenol-4-methyl-3-keto-9,11-dihydroxy-C34-acyl-ACP → Acyl-carrier protein + Phenol-4-methyl-3-keto-9,11-dihydroxy-C34-acid | cytoplasm | - | Rv2928 | -
FADD283 | Acyl-carrier protein + octadecanoyl AMP → AMP + Octadecanoyl-[acyl-carrier protein] | cytoplasm | - | Rv1345 and Rv1344 | -
MAS2 | 2 H+ + (S)-Methylmalonyl-CoA + 2 NADPH + Octadecanoyl-[acyl-carrier protein] → Water + Coenzyme A + CO2 + 2 NADP+ + 2-methyl-C21-acyl-ACP | cytoplasm | - | Rv2940c | -
MAS5 | 2 H+ + (S)-Methylmalonyl-CoA + 2 NADPH + 2-methyl-C21-acyl-ACP → Water + Coenzyme A + CO2 + 2 NADP+ + 2,4-dimethyl-C24-acyl-ACP | cytoplasm | - | Rv2940c | -
MCACP | 0.05 2,4,6-trimethyl-C29-acyl-ACP + 0.05 2,4,6,8-tetramethyl-C32-acyl-ACP + 0.65 2,4,6,8-tetramethyl-C30-acyl-ACP + 0.05 2,4,6,8,10-pentamethyl-C33-acyl-ACP + 0.05 2,4,6,8,10-pentamethyl-C33-acyl-ACP + 0.05 2,4-dimethyl-C24-acyl-ACP + 0.05 2,4-dimethyl-C26-acyl-ACP + 0.05 2,4,6-trimethyl-C27-acyl-ACP → Mycocerosoyl ACP lumped compound | cytoplasm | - | - | -
PAPA52 | 2 Mycocerosoyl ACP lumped compound + Phenol-phthiodiolone lumped compound → 2 Acyl-carrier protein + Phenol-phthiodiolone dimycocerosate PHDIMB | cytoplasm | - | Rv2939 | -
FADD284 | Acyl-carrier protein + icosanoyl AMP → AMP + eicosanoyl-ACP | cytoplasm | - | Rv2941 | -
MAS4 | 2 H+ + (S)-Methylmalonyl-CoA + 2 NADPH + eicosanoyl-ACP → Water + Coenzyme A + CO2 + 2 NADP+ + 2-methyl-C23-acyl-ACP | cytoplasm | - | Rv2940c | -
MAS6 | 2 H+ + (S)-Methylmalonyl-CoA + 2 NADPH + 2-methyl-C23-acyl-ACP → Water + Coenzyme A + CO2 + 2 NADP+ + 2,4-dimethyl-C26-acyl-ACP | cytoplasm | - | Rv2940c | -
MAS8 | 2 H+ + (S)-Methylmalonyl-CoA + 2 NADPH + 2,4-dimethyl-C26-acyl-ACP → Water + Coenzyme A + CO2 + 2 NADP+ + 2,4,6-trimethyl-C29-acyl-ACP | cytoplasm | - | Rv2940c | -
MAS10 | 2 H+ + (S)-Methylmalonyl-CoA + 2 NADPH + 2,4,6-trimethyl-C29-acyl-ACP → Water + Coenzyme A + CO2 + 2 NADP+ + 2,4,6,8-tetramethyl-C32-acyl-ACP | cytoplasm | - | Rv2940c | -
MAS12 | 2 H+ + (S)-Methylmalonyl-CoA + 2 NADPH + 2,4,6,8-tetramethyl-C32-acyl-ACP → Water + Coenzyme A + CO2 + 2 NADP+ + 2,4,6,8,10-pentamethyl-C33-acyl-ACP | cytoplasm | - | Rv2940c | -
PTTPDIM | H+ + NADPH + Phenol-phthiodiolone dimycocerosate PHDIMB → NADP+ + Phenol-phthiotriol dimycocerosate | cytoplasm | - | Rv2951c | -
PDIMA | S-Adenosyl-L-methionine + Phenol-phthiotriol dimycocerosate → S-Adenosyl-L-homocysteine + Phenol-phthiodiocerol dimycocerosate PHDIMA | cytoplasm | - | Rv2952 | -
MMPL73 | Phenol-phthiodiocerol dimycocerosate PHDIMA → Phenol-phthiodiocerol dimycocerosate PHDIMA membrane associated | cytoplasm | - | Rv2942 and Rv2936 and Rv2937 and Rv2938 and Rv2945c | -
MMPL74 | Phenol-phthiodiolone dimycocerosate PHDIMB → Phenol-phthiodiolone dimycocerosate PHDIMB membrane associated | cytoplasm | - | Rv2942 and Rv2936 and Rv2937 and Rv2938 and Rv2945c | -
MAS7 | 2 H+ + (S)-Methylmalonyl-CoA + 2 NADPH + 2,4-dimethyl-C24-acyl-ACP → Water + Coenzyme A + CO2 + 2 NADP+ + 2,4,6-trimethyl-C27-acyl-ACP | cytoplasm | - | Rv2940c | -
MAS9 | 2 H+ + (S)-Methylmalonyl-CoA + 2 NADPH + 2,4,6-trimethyl-C27-acyl-ACP → Water + Coenzyme A + CO2 + 2 NADP+ + 2,4,6,8-tetramethyl-C30-acyl-ACP | cytoplasm | - | Rv2940c | -
MAS11 | 2 H+ + (S)-Methylmalonyl-CoA + 2 NADPH + 2,4,6,8-tetramethyl-C30-acyl-ACP → Water + Coenzyme A + CO2 + 2 NADP+ + 2,4,6,8,10-pentamethyl-C33-acyl-ACP | cytoplasm | - | Rv2940c | -
PPTHIO3 | Phenol-4-methyl-3-keto-9,11-dihydroxy-C34-acid → CO2 + Phenol-phthiodiolone-C33-2-keto | cytoplasm | - | - | -
PPTHIO5 | 0.33 Phenol-phthiodiolone-C34-3-keto + 0.57 Phenol-phthiodiolone-C36-3-keto + 0.04 Phenol-phthiodiolone-C33-2-keto + 0.06 Phenol-phthiodiolone-C35-2-keto → Phenol-phthiodiolone lumped compound | cytoplasm | - | - | -
PPSE5 | (S)-Methylmalonyl-CoA + Phenol-2-methyl-7,9-dihydroxy-C32-acyl-ACP → Coenzyme A + CO2 + Phenol-2,4-dimethyl-3-keto-9,11-dihydroxy-C35-acyl-ACP | cytoplasm | - | Rv2935 | -
TESA5 | Water + Phenol-2,4-dimethyl-3-keto-9,11-dihydroxy-C35-acyl-ACP → Acyl-carrier protein + Phenol-2,4-dimethyl-3-keto-9,11-dihydroxy-C35-acid | cytoplasm | - | Rv2928 | -
PPTHIO1 | Phenol-2,4-dimethyl-3-keto-9,11-dihydroxy-C35-acid → CO2 + Phenol-phthiodiolone-C34-3-keto | cytoplasm | - | - | -
PPSE3 | Malonyl-CoA + 2-methyl-7,9-dihydroxy-C31-acyl-ACP → Coenzyme A + CO2 + 4-methyl-3-keto-9,11-dihydroxy-C33-acyl-ACP | cytoplasm | - | Rv2935 | -
TESA3 | Water + 4-methyl-3-keto-9,11-dihydroxy-C33-acyl-ACP → Acyl-carrier protein + 4-methyl-3-keto-9,11-dihydroxy-C33-acid | cytoplasm | - | Rv2928 | -
PTHIO3 | 4-methyl-3-keto-9,11-dihydroxy-C33-acid → CO2 + phthiodiolone-C32-2-keto | cytoplasm | - | - | -
MMPL72 | phthiodiolone dimycocerosate DIMB → phthiodiolone dimycocerosate DIMB membrane associated | cytoplasm | - | Rv2942 and Rv2936 and Rv2937 and Rv2938 and Rv2945c | -
PTTDIM | H+ + NADPH + phthiodiolone dimycocerosate DIMB → NADP+ + phthiotriol dimycocerosate | cytoplasm | - | Rv2951c | -
DIMA | S-Adenosyl-L-methionine + phthiotriol dimycocerosate → S-Adenosyl-L-homocysteine + phthiodiocerol dimycocerosate DIMA | cytoplasm | - | Rv2952 | -
MMPL71 | phthiodiocerol dimycocerosate DIMA → phthiodiocerol dimycocerosate DIMA membrane associated | cytoplasm | - | Rv2942 and Rv2936 and Rv2937 and Rv2938 and Rv2945c | -
PPSE4 | Malonyl-CoA + 2-methyl-7,9-dihydroxy-C33-acyl-ACP → Coenzyme A + CO2 + 4-methyl-3-keto-9,11-dihydroxy-C35-acyl-ACP | cytoplasm | - | Rv2935 | -
TESA4 | Water + 4-methyl-3-keto-9,11-dihydroxy-C35-acyl-ACP → Acyl-carrier protein + 4-methyl-3-keto-9,11-dihydroxy-C35-acid | cytoplasm | - | Rv2928 | -
PTHIO4 | 4-methyl-3-keto-9,11-dihydroxy-C35-acid → CO2 + phthiodiolone-C34-2-keto | cytoplasm | - | - | -
PPTHIO4 | Phenol-4-methyl-3-keto-9,11-dihydroxy-C36-acid → CO2 + Phenol-phthiodiolone-C35-2-keto | cytoplasm | - | - | -
PPSE6 | (S)-Methylmalonyl-CoA + Phenol-2-methyl-7,9-dihydroxy-C34-acyl-ACP → Coenzyme A + CO2 + Phenol-2,4-dimethyl-3-keto-9,11-dihydroxy-C37-acyl-ACP | cytoplasm | - | Rv2935 | -
TESA6 | Water + Phenol-2,4-dimethyl-3-keto-9,11-dihydroxy-C37-acyl-ACP → Acyl-carrier protein + Phenol-2,4-dimethyl-3-keto-9,11-dihydroxy-C37-acid | cytoplasm | - | Rv2928 | -
PPTHIO2 | Phenol-2,4-dimethyl-3-keto-9,11-dihydroxy-C37-acid → CO2 + Phenol-phthiodiolone-C36-3-keto | cytoplasm | - | - | -
FADD221 | 2 H+ + 2 NADH + 4-Hydroxybenzoate + Docosanoic acid → 2 Water + 2 NAD+ + Phenoltricosanoic acid | cytoplasm | - | Rv2948c and Rv2946c and Rv2947c | -
FADD261 | ATP + Phenoltricosanoic acid → Diphosphate + Phenoltricosanoyl AMP | cytoplasm | - | Rv2930 | -
FADD266 | ATP + Tetracosanoic acid → Diphosphate + tetracosanoyl AMP | cytoplasm | - | Rv2930 | -
FADD265 | ATP + Docosanoic acid → Diphosphate + docosanoyl AMP | cytoplasm | - | Rv2930 | -
MAS1 | 2 H+ + (S)-Methylmalonyl-CoA + 2 NADPH + Hexadecanoyl-[acp] → Water + Coenzyme A + CO2 + 2 NADP+ + Tuberculosteroyl acp | cytoplasm | - | Rv2940c | -
FADD281 | ATP + Stearate ⇌ Diphosphate + octadecanoyl AMP | cytoplasm | - | Rv1345 | -
FADD282 | ATP + Icosanoic acid → Diphosphate + icosanoyl AMP | cytoplasm | - | Rv2941 | -

Genes: Rv2932, Rv2949c, Rv2930, Rv2940c, Rv2933, Rv2928, Rv2952, Rv2931, Rv2951c, Rv2942, Rv2936, Rv2937, Rv2938, Rv2945c, Rv2934, Rv2953, Rv1345, Rv1344, Rv2935, Rv2941, Rv2939, Rv2948c, Rv2946c, Rv2947c